Glycocholic Acid
Sus scrofa, Comparative Toxicogenomics Database, MeSH D006000

Effects on cell and tissue processes:
- [deoxynivalenol affects amino acid metabolic process] which affects the abundance of Glycocholic Acid, in Jejunum, Enterocytes, Cell Line (PMID 37257635)
